MNXR162184: Phospholipase D (22:6(4Z,7Z,10Z,13Z,16Z,19Z)/18:3(6Z,9Z,12Z)) (phosphatidylethanolamine)

Reaction: 1-4,7,10,13,16,19-docosahexaenoyl-2-6,9,12-octadecatrienoyl-sn-glycerol-3-phosphate + ethanolamine = Phosphatidylethanolamine(22:6(4Z,7Z,10Z,13Z,16Z,19Z)/18:3(6Z,9Z,12Z)) + H2O
Not balanced or not checked.
Compounds:
- 1-4,7,10,13,16,19-docosahexaenoyl-2-6,9,12-octadecatrienoyl-sn-glycerol-3-phosphate (MNXM1093590; biggM:pa226n3183n6)
- ethanolamine (MNXM218; chebi:57603), C2H8NO, charge 1, SMILES [NH3+]CCO
- Phosphatidylethanolamine(22:6(4Z,7Z,10Z,13Z,16Z,19Z)/18:3(6Z,9Z,12Z)) (MNXM1093918; biggM:pe226n3183n6)
- H2O (WATER; mnx:WATER), H2O, charge 0, SMILES [H]O[H]

The same reaction in each source database:
- BiGG PLDPE_DHA_GLNA_c (Phospholipase D (22:6(4Z,7Z,10Z,13Z,16Z,19Z)/18:3(6Z,9Z,12Z)) (phosphatidylethanolamine)): Ethanolamine + H+ + 1-4,7,10,13,16,19-docosahexaenoyl-2-6,9,12-octadecatrienoyl-sn-glycerol-3-phosphate = H2O H2O + Phosphatidylethanolamine(22:6(4Z,7Z,10Z,13Z,16Z,19Z)/18:3(6Z,9Z,12Z))
